MNXR202391: methyltetrahydroprotoberberine 14-monooxygenase

Reaction: reduced [NADPH--hemoprotein reductase] + (S)-cis-N-methyltetrahydrothalifendine + O2 = oxidized [NADPH--hemoprotein reductase] + 7-hydroxy-8-methoxy-11-methyl-17,19-dioxa-11-azatetracyclo[12.7.0.0(4,9).0(16,20)]henicosa-1(21),4(9),5,7,14,16(20)-hexaen-2-one + H2O
Not balanced or not checked.
Compounds:
- reduced [NADPH--hemoprotein reductase] (MNXM1090405; rheaG:11964)
- (S)-cis-N-methyltetrahydrothalifendine (MNXM1378844; chebi:194521), C20H22NO4, charge 1, SMILES COC1=C(O)C=CC2=C1C[N@+]1(C)CCC3=C(C=C4OCOC4=C3)[C@@H]1C2
- O2 (MNXM735438; chebi:15379), O2, charge 0, SMILES O=O
- oxidized [NADPH--hemoprotein reductase] (MNXM1090406; rheaG:11965)
- 7-hydroxy-8-methoxy-11-methyl-17,19-dioxa-11-azatetracyclo[12.7.0.0(4,9).0(16,20)]henicosa-1(21),4(9),5,7,14,16(20)-hexaen-2-one (MNXM1378845; chebi:194522), C20H21NO5, charge 0, SMILES COC1=C(O)C=CC2=C1CN(C)CCC1=C(C=C3OCOC3=C1)C(=O)C2
- H2O (WATER; mnx:WATER), H2O, charge 0, SMILES [H]O[H]
EC numbers: 1.14.14.97 (methyltetrahydroprotoberberine 14-monooxygenase)

The same reaction in each source database:
- Rhea 76039: (S)-cis-N-methyltetrahydrothalifendine + reduced [NADPH--hemoprotein reductase] + O2 = 7-hydroxy-8-methoxy-11-methyl-17,19-dioxa-11-azatetracyclo[12.7.0.0(4,9).0(16,20)]henicosa-1(21),4(9),5,7,14,16(20)-hexaen-2-one + oxidized [NADPH--hemoprotein reductase] + H2O + 2 H(+)
